EC 1.8.99.B1: protein-disulfide reductase (acceptor) (BRENDA)
Synonyms: AaPDO, ApPDO, disulfide bond-forming enzyme, PfPDO, protein disulfide oxidoreductase, SSO0192, SSO10610, Sso1120, SsPDO

Protein in Saccharolobus solfataricus: SSO0192 (Q980T5) [Pedone 2006, Limauro 2009]; SSO1120 (Q97Z21) [Limauro 2013, Limauro 2014]; sso7d (P39476) [Guagliardi 1992]
Natural substrates and products in Saccharolobus solfataricus: protein-dithiol + oxidized acceptor -> protein-disulfide + reduced acceptor (the enzyme is involved in disulfide bond formation) [Limauro 2013]
Substrates and products in Saccharolobus solfataricus: [insulin]-disulfide + reduced dithiothreitol -> [insulin]-dithiol + oxidized dithiothreitol [Pedone 2006, Limauro 2009]; [insulin]-disulfide + reduced dithiothreitol -> [insulin]-dithiol + oxidized dithiothreitol (the enzyme does not present isomerase activity) [Limauro 2013]; [ribonuclease A]-dithiol + oxidized acceptor -> [ribonuclease A]-disulfide + reduced acceptor [Guagliardi 1992]; insulin disulfide + reduced thioredoxin -> insulin dithiol + oxidized thioredoxin (with NADPH and FAD) [Limauro 2014]; 5,5'-dithiobis-(2-nitrobenzoic acid) (DTNB) reduction method is used. The enzyme has reductase activity, as tested by insulin assay, but differently from the other PDOs, it does not present isomerase activity. In addition it is able to form a redox couple with the thioredoxin reductase [Limauro 2014]
Cofactors in Saccharolobus solfataricus: FAD [Limauro 2014]; NADPH [Limauro 2014]; thioredoxin [Limauro 2014]
Function in Saccharolobus solfataricus: evolution (the enzyme belongs to the thioredoxin (Trx) superfamily. Its crystal structure shows differences with respect to other PDOs and an unexpected similarity with the N-terminal domain of the alkyl hydroperoxide reductase F component from Salmonella typhimurium, PDO structure comparisons) [Limauro 2014]; Sso1120 active site region structure, overview [Limauro 2014]; physiological function (PDOs are proteins involved in disulfide bond formation) [Limauro 2014]
Expression in Saccharolobus solfataricus: up-regulated (when Sulfolobus solfataricus cells are incubated with H2O2, paraquat and tert-butyl hydroperoxide, the Sso0192 mRNA level increases. Specifically, a two-fold increase in transcriptional levels is observed within 30 min of the addition of tert-butyl hydroperoxide, while a slight induction is observed 30 min after paraquat and H2O2 treatment) [Pedone 2006]
Localisation in Saccharolobus solfataricus: cytosol [Guagliardi 1992]
Variants in Saccharolobus solfataricus: C155S/C158S (with insulin as substrate the enzyme is completely inactive) [Limauro 2009]; C173S/C178S (with insulin as substrate the enzyme shows lower activity than wild-type enzyme) [Limauro 2009]; C41S/C44S (with insulin as substrate the enzyme shows lower activity than wild-type enzyme) [Limauro 2009]
Subunits in Saccharolobus solfataricus: x * 26032, calculated from sequence [Pedone 2006]; monomer (1 * 20995, light scattering and electrospray mass spectroscopy analyses) [Limauro 2013]; monomer (1 * 19930, calculated from sequence) [Limauro 2013]; x * 6200, reducing SDS-PAGE [Guagliardi 1992]; primary structure analysis revealed presence of two Trx units, like in the other PDOs, but only one potential redox site, fitting the sequence of a CXXC motif. Two additional cysteine residues, Cys24 and Cys45, are also present compared to other PDOs [Limauro 2014]
Molecular weight in Saccharolobus solfataricus: 26032 Da (x * 26032, calculated from sequence) [Pedone 2006]; 27100 Da (gel filtration, electrospray mass spectrometry) [Pedone 2006]; 19930 Da (1 * 19930, calculated from sequence) [Limauro 2013]; 20995 Da (1 * 20995, light scattering and electrospray mass spectroscopy analyses) [Limauro 2013]; 21000 Da (light scattering and electrospray mass spectroscopy analyses) [Limauro 2013]; 6200 Da (x * 6200, reducing SDS-PAGE) [Guagliardi 1992]
pH optimum in Saccharolobus solfataricus: 7 (assay at) [Limauro 2009]; 8 (assay at) [Guagliardi 1992]; 7.2 (assay at) [Limauro 2014]
Temperature optimum in Saccharolobus solfataricus: 30 °C (assay at) [Pedone 2006, Limauro 2009, Guagliardi 1992]; 25-30 °C (assay at) [Limauro 2014]
pI in Saccharolobus solfataricus: 4.7 (calculated from sequence) [Pedone 2006]; 5.3 (calculated from sequence) [Limauro 2013]
Thermal stability in Saccharolobus solfataricus: 90 °C (Tm-value) [Limauro 2013]; 90 °C (2 h, stable) [Guagliardi 1992]; 25-90 °C (stable up to 85°C, enzyme melting point, circular dichroism spectroscopy thermal denaturation study) [Limauro 2014]
Organic solvents in Saccharolobus solfataricus: guanidine-HCl ([GuHCl]/2 value is 1.5 M) [Limauro 2013]; urea (resistant to urea presenting a [urea]/2 value of 5 M) [Limauro 2013]
Crystal structure in Saccharolobus solfataricus: the X-ray crystallographic structure is solved at 1.80 A resolution [Limauro 2013]; purified recombinant enzyme, hanging-drop vapor-diffusion method, mixing of 0.001 ml of 5.5 mg/ml protein solution with 0.001 ml of reservoir solution containing 13% PEG 20000, and 0.1 M MES buffer, pH 6.0, method optimization, X-ray diffraction structure determination and analysis at 1.80 A resolution, molecular modelling [Limauro 2014]
Cloning in Saccharolobus solfataricus: expression in Escherichia coli [Pedone 2006]; wild-type enzyme and mutant enzymes C155S/C158S, C41S/C44S and C173S/C178S are expressed in Escherichi coli [Limauro 2009]; expressed in Escherichia coli [Limauro 2013]; gene Sso1120, recombinant expression of C-terminally His-tagged enzyme in Escherichia coli strain BL21-Codon Plus (DE3)RIL [Limauro 2014]
Purification in Saccharolobus solfataricus: recombinant C-terminally His-tagged enzyme from Escherichia coli strain BL21-Codon Plus (DE3)RIL by ultracentrifugation, heat treatment at 70°C for 20 min, metal chelating affinity chromatography, dialysis, anion exchange chromatography, and again dialysis [Limauro 2014]
Names used in Saccharolobus solfataricus: protein disulfide oxidoreductase [Pedone 2006, Limauro 2009]; SSO0192 (locus name) [Pedone 2006, Limauro 2009]; SsPDO [Pedone 2006, Limauro 2009]; Sso1120 [Limauro 2013, Limauro 2014]; disulfide bond-forming enzyme [Guagliardi 1992]; SSO10610 (locus name) [Guagliardi 1992]; glutaredoxin related protein (UniProt) [Limauro 2014]; PDO [Limauro 2014]

Protein in Pyrococcus furiosus: Q51760 [Pedone 2004, Ren 1998]
Natural substrates and products in Pyrococcus furiosus: protein-dithiol + oxidized acceptor -> protein-disulfide + reduced acceptor (intracellular proteins of certain hyperthermophilic archaea are rich in disulfide bonds. Disulfide bonds stabilize many thermostable proteins) [Pedone 2004]
Substrates and products in Pyrococcus furiosus: dithiol peptide NRCSQGSCWN + acceptor -> disulfide peptide NRCSQGSCWN + reduced acceptor [Pedone 2004]; [insulin]-disulfide + reduced dithiothreitol -> [insulin]-dithiol + oxidized dithiothreitol [Pedone 2004]
Variants in Pyrococcus furiosus: C146S (not active in the insulin reductase assay, oxidation of the dithiol peptide NRCSQGSCWN is reduced) [Pedone 2004]; C35S (active in the insulin reductase assay, oxidation of the dithiol peptide NRCSQGSCWN is comparable to wild-type enzyme) [Pedone 2004]; C35S/C146S (not active in the insulin reductase assay, no oxidation of the dithiol peptide NRCSQGSCWN) [Pedone 2004]
Subunits in Pyrococcus furiosus: dimer (the protein consists of two homologous structural units with low sequence identity. Each unit contains a thioredoxin fold with a distinct CXXC active site motif) [Ren 1998]
Molecular weight in Pyrococcus furiosus: 25650 Da (wild-type enzyme electrospray mass spectroscopy) [Pedone 2004]
Temperature optimum in Pyrococcus furiosus: 90 °C [Pedone 2004]
Cloning in Pyrococcus furiosus: expression of wild-type and mutant enzymes C35S, C146S and C35S/C146S in Escherichia coli [Pedone 2004]; expression in Escherichia coli [Ren 1998]
Names used in Pyrococcus furiosus: PfPDO [Pedone 2004]

Protein in Aquifex aeolicus: gua (O66753) [Pedone 2005]
Substrates and products in Aquifex aeolicus: the enzyme reveals an inherent glutathione-dependent thioltransferase activity [Pedone 2005]; [insulin]-disulfide + reduced dithiothreitol -> [insulin]-dithiol + oxidized dithiothreitol [Pedone 2005]
Variants in Aquifex aeolicus: C148S (mutant enzyme exhibits a lower activity compared to wild-type enzyme) [Pedone 2005]; C34S (mutant enzyme retains nearly wild-type activity) [Pedone 2005]; C34S/C148S (mutant enzyme shows no activity) [Pedone 2005]
Molecular weight in Aquifex aeolicus: 26700 Da (gel-filtration, electrospray mass spectroscopy) [Pedone 2005]
pH optimum in Aquifex aeolicus: 7 (assay at) [Pedone 2005]
Temperature optimum in Aquifex aeolicus: 30 °C (assay at) [Pedone 2005]
Crystal structure in Aquifex aeolicus: crystal structure at 2.4 A resolution [Pedone 2005]
Cloning in Aquifex aeolicus: mutant enzymes C34S, C148S and C34S/C148S, are overexpressed in Escherichia coli [Pedone 2005]
Purification in Aquifex aeolicus: wild-type enzyme and recombinant mutant enzymes C34S, C148S and C34S/C148S [Pedone 2005]
Names used in Aquifex aeolicus: AaPDO [Pedone 2005]

Protein in Aeropyrum pernix: APE_0775 (Q9YDZ4) [D'Ambrosio 2006]
Substrates and products in Aeropyrum pernix: the enzyme reveals an inherent glutathione-dependent thioltransferase activity [D'Ambrosio 2006]; [insulin]-disulfide + reduced dithiothreitol -> [insulin]-dithiol + oxidized dithiothreitol [D'Ambrosio 2006]
Subunits in Aeropyrum pernix: monomer (1 * 27198, calculated from sequence, gel filtration, electrospray mass spectroscopy) [D'Ambrosio 2006]
Molecular weight in Aeropyrum pernix: 27198 Da (1 * 27198, calculated from sequence, gel filtration, electrospray mass spectroscopy) [D'Ambrosio 2006]; 27200 Da (gel filtration, electrospray mass spectroscopy) [D'Ambrosio 2006]
Temperature optimum in Aeropyrum pernix: 30 °C (assay at) [D'Ambrosio 2006]
Crystal structure in Aeropyrum pernix: crystals are grown in the presence of 2 M ammonium sulfate, 2% (v/v) PEG 400, 0.1 M Hepes (pH 8). X-ray diffraction data are collected to 1.93 A resolution [D'Ambrosio 2006]
Cloning in Aeropyrum pernix: expression in Escherichia coli [D'Ambrosio 2006]
Names used in Aeropyrum pernix: ApPDO [D'Ambrosio 2006]

Protein in Saccharolobus solfataricus P2: SSO0192 (Q980T5) [Pedone 2006, Limauro 2009]; SSO1120 (Q97Z21) [Limauro 2013, Limauro 2014]; sso7d (P39476) [Guagliardi 1992]
Natural substrates and products in Saccharolobus solfataricus P2: protein-dithiol + oxidized acceptor -> protein-disulfide + reduced acceptor (the enzyme is involved in disulfide bond formation) [Limauro 2013]
Substrates and products in Saccharolobus solfataricus P2: [insulin]-disulfide + reduced dithiothreitol -> [insulin]-dithiol + oxidized dithiothreitol [Pedone 2006, Limauro 2009]; [insulin]-disulfide + reduced dithiothreitol -> [insulin]-dithiol + oxidized dithiothreitol (the enzyme does not present isomerase activity) [Limauro 2013]; [ribonuclease A]-dithiol + oxidized acceptor -> [ribonuclease A]-disulfide + reduced acceptor [Guagliardi 1992]; insulin disulfide + reduced thioredoxin -> insulin dithiol + oxidized thioredoxin (with NADPH and FAD) [Limauro 2014]; 5,5'-dithiobis-(2-nitrobenzoic acid) (DTNB) reduction method is used. The enzyme has reductase activity, as tested by insulin assay, but differently from the other PDOs, it does not present isomerase activity. In addition it is able to form a redox couple with the thioredoxin reductase [Limauro 2014]

References:
[Pedone 2004] Pedone, E.; Ren, B.; Ladenstein, R.; Rossi, M.; Bartolucci, S. Functional properties of the protein disulfide oxidoreductase from the archaeon Pyrococcus furiosus: a member of a novel protein family related to protein disulfide-isomerase (2004), Eur. J. Biochem., 271, 3437-3448.
[Pedone 2006] Pedone, E.; Limauro, D.; D'Alterio, R.; Rossi, M.; Bartolucci, S. Characterization of a multifunctional protein disulfide oxidoreductase from Sulfolobus solfataricus (2006), FEBS J., 273, 5407-5420.
[Limauro 2009] Limauro, D.; Saviano, M.; Galdi, I.; Rossi, M.; Bartolucci, S.; Pedone, E. Sulfolobus solfataricus protein disulphide oxidoreductase: insight into the roles of its redox sites (2009), Protein Eng. Des. Sel., 22, 19-26.
[Limauro 2013] Limauro, D.; De Simone, G.; Pirone, L.; Bartolucci, S.; D'Ambrosio, K.; Pedone, E. Sulfolobus solfataricus thiol redox puzzle: characterization of an atypical protein disulfide oxidoreductase (2013), Extremophiles, 18, 219-228.
[Guagliardi 1992] Guagliardi, A.; Cerchia, L.; De Rosa, M.; Rossi, M.; Bartolucci, S. Isolation of a thermostable enzyme catalyzing disulfide bond formation from the archaebacterium Sulfolobus solfataricus (1992), FEBS Lett., 303, 27-30.
[Pedone 2005] Pedone, E.; D'Ambrosio, K.; De Simone, G.; Rossi, M.; Pedone, C.; Bartolucci, S. Insights on a new PDI-like family: structural and functional analysis of a protein disulfide oxidoreductase from the bacterium Aquifex aeolicus (2005), J. Mol. Biol., 356, 155-164.
[D'Ambrosio 2006] D'Ambrosio, K.; Pedone, E.; Langella, E.; De Simone, G.; Rossi, M.; Pedone, C.; Bartolucci, S. A novel member of the protein disulfide oxidoreductase family from Aeropyrum pernix K1: structure, function and electrostatics (2006), J. Mol. Biol., 362, 743-752.
[Ren 1998] Ren, B.; Tibbelin, G.; de Pascale, D.; Rossi, M.; Bartolucci, S.; Ladenstein, R. A protein disulfide oxidoreductase from the archaeon Pyrococcus furiosus contains two thioredoxin fold units (1998), Nat. Struct. Biol., 5, 602-611.
[Limauro 2014] Limauro, D.; De Simone, G.; Pirone, L.; Bartolucci, S.; DAmbrosio, K.; Pedone, E. Sulfolobus solfataricus thiol redox puzzle characterization of an atypical protein disulfide oxidoreductase (2014), Extremophiles, 18, 219-228 .